Ocular Lymphatic and Glymphatic Systems: Implications for Retinal Health and Disease
Ocular Lymphatic and Glymphatic Systems: Implications for Retinal Health and Disease. Nasir Uddin, et al. Int J Mol Sci. 2022 Sep;23(17):10139. PMC9456449, F2

Retinal fluid regulation pathway. Under normal conditions, water accumulates in the retina due to (1) metabolic activity, (2) influx from blood, and (3) influx from the vitreous chamber. Müller glia and RPE cells are responsible for water clearance from the inner and outer retina, respectively. This transcellular water transport is facilitated by the AQP4 water channel and is coupled to transport of potassium ions (K+) through the K+ channel. Figure inspired from [].

Candidate Mus musculus genes, from OCR of the figure and alias matching: Rpe, Aqp4, H20
